DNA repair pathways involving HR
Collaborations between chromatin and nuclear architecture to optimize DNA repair fidelity. Beata Mackenroth, et al. DNA Repair (Amst). ;97:103018-103018. PMC8486310, F1

During HR, DSBs (A) are resected to form 3’ single-strand tails which (B) invade at a donor site to form a D-loop. In the most common mitotic HR pathway, synthesis-dependent strand annealing (SDSA), this D-loop structure is extended by DNA polymerase (G), then unwound to reanneal to the 3’ overhang adjacent to the original DSB site. Repeats exposed by 3’ end resection can anneal by a Rad51 independent manner through single strand annealing (SSA) to form a deletion product (H). In the less common canonical double-strand break repair (DSBR) pathway, the second 3’ end of the DSB is annealed to the displaced strand of the D-loop to form a double Holliday junction (C). This double Holliday junction can be cleaved to form crossover (D) or noncrossover products (E) or undergo dissolution by the Sgs1-Topo3-Rmi1 complex to form a noncrossover (F). The rarely occurring break-induced replication (BIR) pathway involves extensive D-loop extension by DNA Polymerase δ, followed by lagging strand synthesis which is templated off the newly extended leading strand (I). The pathways are organized left to right, from high to low fidelity.
